Caption: Simplified scheme of the interactions among the biosynthetic pathways responsible for volatile and non-volatile stress metabolites in plants. Pathway names are in italics, volatile compound classes are in bold font inside ellipses, and the key enzymes involved in the biosynthetic pathways are next to the arrows in italics. Abbreviations: acetyl-CoA, acetyl coenzyme A; AOS, allene oxide synthase; DAHP, 3-deoxy-D-arabino-heptulosonate 7-phosphate; DMADP, dimethylallyl diphosphate; DMNT, 4,8-dimethyl-1,3E,7-nonatriene; DXP, 1-deoxy-D-xylulose 5-phosphate; Ery4P, erythrose 4-phosphate; F6P, fructose 6-phosphate; FDP, farnesyl diphosphate; G3P, glyceraldehyde-3-phosphate; GGDP, geranylgeranyl diphosphate; GDP, geranyl diphosphate; HPL, fatty acid hydroperoxide lyases; IDP, isopentenyl diphosphate; JMT, jasmonic acid carboxyl methyl transferase; LOX, lipoxygenase; MEP-pathway, methylerythritol 4-phosphate pathway; MVA, mevalonic acid; PAL, phenylalanine ammonia lyase; PEP, phosphoenolpyruvate; Phe, phenylalanine; TMTT, 4,8,12-trimethyl-1,3(E),7(E),11-tridecatetraene. The lipoxygenase pathway starts with the dehydrogenation of linolenic and linoleic acids at C9 or C13 position by lipoxygenases forming 9-hydroperoxy and 13-hydroperoxy derivates of polyenic acids (; ). These compounds are further cleaved by hydroperoxide lyases into oxoacids and C6-aldehydes. These aldehydes can be converted into the corresponding alcohols by alcohol dehydrogenases (; ; ). Terpenoids originate from isopentenyl diphosphate (IDP) and dimethylallyl diphosphate (DMDP), which are synthesized via two different pathways. The cytosolic mevalonate (MVA) pathway starts with the formation of acetoacetyl-CoA (), while the plastidial 2-C-methyl-D-erythritol 4-phosphate/1-deoxy-D-xylulose 5-phosphate pathway (MEP/DOXP pathway) starts with condensation of pyruvate and glyceraldehyde-3-phosphate (; ). The route in plastids provides precursors for the biosynthesis of isoprene, mono-, and diterpenes, while the cytosol-localized pathway for sesqui- and triterpenes. Precursors of terpenes have been experimentally demonstrated to be transported from plastids to the cytosol (; ), referred to as the “cross-talk” between the MEP- and MVA-pathways (for recent reviews on terpenoid synthesis see ; ; ). Aromatic volatiles are formed via the shikimic acid pathway, starting by condensation of erythrose 4-phosphate and PEP. After numerous steps via 3-dehydroshikimic acid and chorismate, phenylalanine (Phe) is produced. Phe is further converted to trans-cinnamic acid by phenylalanine ammonia lyase. Trans-cinnamic acid is a starting point for the synthesis of phenylpropanoids, (e.g., phenylethanol, phenylethylbenzoate) and benzenoids (benzaldehyde, methyl benzoate, methyl salicylate etc.; ; ). Additionally, tryptophan (Trp), which is the precursor of volatile indole, is biosynthesized via shikimic acid pathway () in chloroplast, while indole itself is synthesized in cytosol ().
Paper: Quantitative patterns between plant volatile emissions induced by biotic stresses and the degree of damage. Ülo Niinemets, et al. Front Plant Sci. 2013;4:262. PMC3719043, F2
Pathway figure: Simplified scheme of the interactions among the biosynthetic pathways responsible for volatile and non-volatile stress metabolites in plants
